Reaction: L-threonine (MNXM142) + O-[S-2,3-dihydroxybenzoylpantetheine-4'-phosphoryl]-L-serine residue (MNXM163537) + a VibF non-ribosomal peptide synthetase (MNXM9233) = a dihydroxyphenyl-5-methyloxazoline-[VibF] (MNXM8547) + an apo-[VibB aryl-carrier protein] (MNXM9232) + 2 H2O (WATER)
Not balanced or not checked.

The same reaction in each source database:
- ModelSEED: L-Threonine + 2,3-dihydroxybenzoate-VibB + VibF = 2 H2O + dihydroxyphenyl-5-methyloxazoline-VibF + VibB

Names: RXN-10989.c

Source identifiers: ModelSEED rxn21288
MetaNetX MNXR175879
